Regulator: FZD5
Type: protein
Organism: Homo sapiens
Identifier: Q13467
Protein name: Frizzled-5

Targets:
- FZD5 down-regulates CEBPA (indirect). PMID 10937998
- FZD5 down-regulates PPARG (indirect). PMID 10937998
- FZD5 up-regulates the activity of DVL1 by binding. PMID 23151663
- FZD5 up-regulates the activity of DVL2 by binding. PMID 23151663
- FZD5 up-regulates the activity of DVL3 by binding. PMID 23151663
- FZD5 up-regulates the activity of LRP5 by binding. PMID 25902418
- FZD5 up-regulates the activity of LRP6 by binding. PMID 18077588